Bmp2 (MGI:MGI:88177)
Organism: Mus musculus, Metazoa
Type: Gene Ontology causal activity model

Annotated activities:
- Bmp2 has BMP receptor binding [PMID 7811286]
- Bmp2 has cytokine activity [PMID 8898212]
- Bmp2 acts causally upstream of or within positive regulation of osteoblast differentiation [PMID 16099986]
- Bmp2 acts causally upstream of or within positive regulation of transcription by RNA polymerase II (input Fos) [PMID 1468569]
- Bmp2 acts causally upstream of or within positive regulation of gene expression [PMID 21624478]
- Bmp2 acts causally upstream of or within epithelial to mesenchymal transition [PMID 15110716]
- Bmp2 acts causally upstream of or within bone mineralization [PMID 19213727]
- Bmp2 acts causally upstream of or within positive regulation of transcription by RNA polymerase II (input Msx1) [PMID 16314491, PMID 8769660, PMID 9769173]
- Bmp2 acts causally upstream of or within positive regulation of cartilage development [PMID 3201241]
- Bmp2 acts causally upstream of or within negative regulation of cell population proliferation [PMID 9187146]
- Bmp2 acts causally upstream of or within positive regulation of transcription by RNA polymerase II [PMID 10391928, PMID 9769173]
- Bmp2 acts causally upstream of or within negative regulation of transcription by RNA polymerase II [PMID 9187146]
- Bmp2 acts causally upstream of or within negative regulation of transcription by RNA polymerase II (input Pax1) [PMID 9585504]
- Bmp2 acts causally upstream of or within cell fate commitment [PMID 12421925]
- Bmp2 acts causally upstream of or within positive regulation of transcription by RNA polymerase II (input Msx2) [PMID 16314491, PMID 8769660]
- Bmp2 acts causally upstream of or within positive regulation of transcription by RNA polymerase II (input Snai1) [PMID 16314491]
- Bmp2 acts causally upstream of or within response to hypoxia [PMID 20042692]
- Bmp2 acts causally upstream of or within BMP signaling pathway [PMID 17472960]
- Bmp2 acts causally upstream of or within Notch signaling pathway [PMID 16314491]
- Bmp2 acts causally upstream of or within positive regulation of fat cell differentiation [PMID 15175325]
- Bmp2 acts causally upstream of or within atrioventricular valve morphogenesis [PMID 16314491]
- Bmp2 acts causally upstream of or within positive regulation of transcription by RNA polymerase II (input Notch1) [PMID 16314491]
- Bmp2 acts causally upstream of or within positive regulation of transcription by RNA polymerase II (input Twist1) [PMID 16314491]
- Bmp2 acts causally upstream of or within protein destabilization [PMID 15322112]
- Bmp2 acts causally upstream of or within regulation of odontogenesis of dentin-containing tooth [PMID 9244299]
- Bmp2 acts causally upstream of or within positive regulation of transcription by RNA polymerase II (input Has2) [PMID 16314491]
- Bmp2 acts causally upstream of or within positive regulation of phosphatase activity [PMID 9213002]
- Bmp2 acts causally upstream of or within positive regulation of cell differentiation (occurs in lower jaw incisor epithelium) [PMID 15525533]
- Bmp2 acts causally upstream of or within osteoblast differentiation [PMID 19208758]
- Bmp2 acts causally upstream of or within negative regulation of gene expression [PMID 15322112]
- Bmp2 acts causally upstream of or within telencephalon regionalization [PMID 11719201]
- Bmp2 acts causally upstream of or within positive regulation of transcription by RNA polymerase II (input Smad6) [PMID 16314491]
- Bmp2 acts causally upstream of or within positive regulation of ossification (occurs in preosteoblast) [PMID 21324897]
- Bmp2 acts causally upstream of or within pericardium development (results in development of pericardial component) [PMID 16314491]
- Bmp2 acts causally upstream of or within embryonic heart tube anterior/posterior pattern specification [PMID 16314491]
- Bmp2 acts causally upstream of or within cardiocyte differentiation [PMID 15110716]
- Bmp2 acts causally upstream of or within odontogenesis of dentin-containing tooth [PMID 15525533]
- Bmp2 acts causally upstream of or within response to bacterium [PMID 23012479]
- Bmp2 acts causally upstream of or within osteoblast differentiation (results in acquisition of features of osteoblast) [PMID 16109715]
- Bmp2 acts causally upstream of or within branching involved in ureteric bud morphogenesis [PMID 15925496]
- Bmp2 acts causally upstream of or within thyroid-stimulating hormone-secreting cell differentiation [PMID 9463347]
- Bmp2 acts causally upstream of or within inner ear development [PMID 21795542]
- Bmp2 acts causally upstream of or within cardiac muscle tissue morphogenesis [PMID 16314491]
- Bmp2 acts causally upstream of or within heart development (results in development of heart) [PMID 16314491]
- Bmp2 acts causally upstream of or within transforming growth factor beta receptor signaling pathway [PMID 8898212]
- Bmp2 acts causally upstream of or within positive regulation of transcription by RNA polymerase II (input Nfatc1) [PMID 16314491]
- Bmp2 acts causally upstream of or within positive regulation of astrocyte differentiation [PMID 10486560, PMID 15882580]
- Bmp2 acts causally upstream of or within positive regulation of neuron differentiation [PMID 9786991]
- Bmp2 acts in BMP signaling pathway [PMID 19213727]
- Bmp2 acts causally upstream of or within in utero embryonic development [PMID 16314491]
- Bmp2 acts causally upstream of or within positive regulation of epithelial to mesenchymal transition [PMID 16314491]
- Bmp2 acts causally upstream of or within animal organ morphogenesis [PMID 8898212]
- Bmp2 acts causally upstream of or within positive regulation of odontogenesis [PMID 7848824]
- Bmp2 acts causally upstream of or within endocardial cushion morphogenesis [PMID 16314491]
- Bmp2 acts causally upstream of or within telencephalon development [PMID 9187146]
- Bmp2 acts causally upstream of or within obsolete cellular response to organic cyclic compound [PMID 19103752]
- Bmp2 acts causally upstream of or within positive regulation of transcription by RNA polymerase II (input Tbx2) [PMID 16314491]
- Bmp2 acts causally upstream of or within positive regulation of transcription by RNA polymerase II (input Nos3) [PMID 20042692]
- Bmp2 acts causally upstream of or within positive regulation of protein phosphorylation [PMID 17472960]
- Bmp2 acts causally upstream of or within cellular response to growth factor stimulus [PMID 7848824]
- Bmp2 acts causally upstream of or within proteoglycan metabolic process [PMID 16935278]
- Bmp2 acts causally upstream of or within positive regulation of ossification [PMID 9213002]
- Bmp2 acts causally upstream of or within positive regulation of Wnt signaling pathway [PMID 14627707]
- Bmp2 acts causally upstream of or within corticotropin hormone secreting cell differentiation [PMID 9463347]
- Bmp2 acts causally upstream of or within positive regulation of neurogenesis [PMID 8616889]
- Bmp2 acts causally upstream of or within embryo development [PMID 8898212]
- Bmp2 acts causally upstream of or within positive regulation of apoptotic process [PMID 9187146]
- Bmp2 has phosphatase activator activity [PMID 9213002]
- Bmp2 has protein binding; input Col1a1 [PMID 17018525]
- Bmp2 has protein binding; input Sostdc1 [PMID 14623234]
- Bmp2 has protein binding; input Bmper [PMID 12897139]
- Bmp2 has protein binding; input Comp [PMID 21350216]
- Bmp2 has protein binding; input Chrdl2 [PMID 14660436]
- Bmp2 has protein binding; input Rgma [PMID 15975920]
Other statements:
- Bmp2 (located in extracellular region) [PMID 15110716]
- PR:000050190 (located in nucleus (part of macrophage)) [PMID 30700748]